Organism: Salmonella typhi

Sub-pathway: glutathione from L-cysteine and L-glutamate
Step 1 of 2: Glutamate--cysteine ligase, gene gshA (STY2944), UniProt Q8Z4D6, EC 6.3.2.2
  L-cysteine + L-glutamate + ATP = gamma-L-glutamyl-L-cysteine + ADP + phosphate + H(+) [RHEA:13285]
  Evidence for the pathway: by sequence model
Step 2 of 2: Glutathione synthetase, gene gshB (STY3248), UniProt P58581, EC 6.3.2.3
  gamma-L-glutamyl-L-cysteine + glycine + ATP = glutathione + ADP + phosphate + H(+) [RHEA:13557]
  Cofactors: Mg(2+), Mn(2+)
  Evidence for the pathway: by sequence model

Pathway: glutathione biosynthesis (sulfur metabolism) in Salmonella typhi.
